Organism: Bos taurus
Type: enzyme
General function: Involved in adenosine receptor activity, G-protein coupled
Specific function: Receptor for adenosine. The activity of this receptor is mediated by G proteins which inhibit adenylyl cyclase.

Associated metabolites:
Adenosine

Protein: Adenosine receptor A1 (gene ADORA1, UniProt P28190, BMDBP02091)